Organism: Borrelia recurrentis (strain A1)

Sub-pathway: CoA from (R)-pantothenate
Step 4 of 5: Phosphopantetheine adenylyltransferase, gene coaD (BRE_707), UniProt B5RQ42, EC 2.7.7.3
  (R)-4'-phosphopantetheine + ATP + H(+) = 3'-dephospho-CoA + diphosphate [RHEA:19801]
  Cofactors: Mg(2+)
  Location: Cytoplasm
  Function: Reversibly transfers an adenylyl group from ATP to 4'-phosphopantetheine, yielding dephospho-CoA (dPCoA) and pyrophosphate.
  Evidence for the pathway: by sequence model

Pathway: coenzyme A biosynthesis (cofactor biosynthesis) in Borrelia recurrentis (strain A1).
